Causal activity model. Organism: Mus musculus.

1. activity of Cfh [mutant phenotype: PMID 28057640]
   is causally upstream of or within retina development in camera-type eye [mutant phenotype: PMID 28057640]
2. activity of Cfh [mutant phenotype: PMID 28057640]
   is causally upstream of or within platelet aggregation [mutant phenotype: PMID 28057640]
3. activity of Cfh [mutant phenotype: PMID 28057640]
   is causally upstream of or within angiogenesis [mutant phenotype: PMID 28057640]
4. activity of Cfh [mutant phenotype: PMID 28057640]
   is causally upstream of or within complement activation [mutant phenotype: PMID 28057640]
5. activity of Cfh [mutant phenotype: PMID 28057640]
   is causally upstream of or within determination of adult lifespan [mutant phenotype: PMID 28057640]
Other statements:
- Cfh (located in cell surface) [direct assay: PMID 28057640]

Gene products: Cfh

Model: mouse Cfh PMID:28057640